MNXR184433: hypoxia-inducible factor-proline dioxygenase

Reaction: HIF-Alpha (MNXM11815) + 2-oxoglutarate (MNXM1368744) + O2 (MNXM735438) = CO2 (MNXM13) + succinate (MNXM25)
Not balanced or not checked.
Compounds:
- HIF-Alpha (MNXM11815; seedM:cpd27217)
- 2-oxoglutarate (MNXM1368744; chebi:16810), C5H4O5, charge -2, SMILES O=C([O-])CCC(=O)C(=O)[O-]
- O2 (MNXM735438; chebi:15379), O2, charge 0, SMILES O=O
- CO2 (MNXM13; chebi:16526), CO2, charge 0, SMILES O=C=O
- succinate (MNXM25; chebi:30031), C4H4O4, charge -2, SMILES O=C([O-])CCC(=O)[O-]
EC numbers: 1.14.11.29 (hypoxia-inducible factor-proline dioxygenase); 1.14.11.30 (hypoxia-inducible factor-asparagine dioxygenase)

The same reaction in each source database:
- ModelSEED rxn42125: O2 + 2-Oxoglutarate + HIF-Alpha = CO2 + Succinate
